HCS2, holocarboxylase synthetase 2 (Arabidopsis thaliana)
=========================================================

Lipid-related gene in the LIPID MAPS Proteome Database (LMP010464). Gene ID 840632. UniProt F4I4W2, Q8S4V4, F4I4W1.

Synonyms: F28L22.1; F28L22_1; HCS2; holocarboxylase synthetase 2
GO function: biotin-[acetyl-CoA-carboxylase] ligase activity (IEA)
GO process: cellular protein modification process (IEA)
Domains: Biotin protein ligase, C-terminal; Biotin--acetyl-CoA-carboxylase ligase; Biotin/lipoate A/B protein ligase